MNXR197976: S-adenosyl-L-methionine:premithramycin-A3' C-methyltransferase

Reaction: S-adenosyl-L-homocysteine (MNXM1102167) + Premithramycin A3 (MNXM1371087) + H(+) (MNXM1) = S-adenosyl-L-methionine (MNXM1363767) + Premithramycin A3 (MNXM1372055)
Mass and charge balanced.
Compounds:
- S-adenosyl-L-homocysteine (MNXM1102167; chebi:57856), C14H20N6O5S, charge 0, SMILES NC1=NC=NC2=C1N=CN2[C@@H]1O[C@H](CSCC[C@H]([NH3+])C(=O)[O-])[C@@H](O)[C@H]1O
- Premithramycin A3 (MNXM1371087; seedM:cpd19114), C41H51O18, charge -1, SMILES CO[C@@H]1C(=O)C(C(C)=O)=C([O-])[C@@]2(O[C@H]3C[C@@H](O[C@H]4C[C@@H](O[C@H]5C[C@](C)(O)[C@H](O)[C@@H](C)O5)[C@@H](O)[C@@H](C)O4)[C@H](O)[C@@H](C)O3)C(=O)C3=C(C=C4C=C(O)C(C)=C(O)C4=C3O)C[C@@H]12
- H(+) (MNXM1; mnx:PROTON), H, charge 1, SMILES [H+]
- S-adenosyl-L-methionine (MNXM1363767; chebi:59789), C15H23N6O5S, charge 1, SMILES C[S+](CC[C@H]([NH3+])C(=O)[O-])C[C@H]1O[C@@H](N2C=NC3=C2N=CN=C3N)[C@H](O)[C@@H]1O
- Premithramycin A3 (MNXM1372055; seedM:cpd09139), C40H49O18, charge -1, SMILES CO[C@@H]1C(=O)C(C(C)=O)=C([O-])[C@@]2(O[C@H]3C[C@@H](O[C@H]4C[C@@H](O[C@H]5C[C@](C)(O)[C@H](O)[C@@H](C)O5)[C@@H](O)[C@@H](C)O4)[C@H](O)[C@@H](C)O3)C(=O)C3=C(C=C4C=C(O)C=C(O)C4=C3O)C[C@@H]12

The same reaction in each source database:
- ModelSEED rxn39764 (S-adenosyl-L-methionine:premithramycin-A3' C-methyltransferase): S-Adenosyl-L-methionine + Premithramycin A3 = S-Adenosyl-homocysteine + H+ + Premithramycin A3
